SIGMAR1 (sigma non-opioid intracellular receptor 1)
Signalling relations curated in SPIKE. Organism: Homo sapiens.

Upstream: MYC activates (+) SIGMAR1 by transcription regulation. MYC putative target genes [Zeller 2006, PMID 17093053]